CC 401
Homo sapiens, Comparative Toxicogenomics Database, MeSH C525250

Interactions in context:
- CC 401 inhibits the reaction [2-(4-amino-3-methylphenyl)-5-fluorobenzothiazole results in increased expression of CYGB mRNA] (PMID 25781201)

Effects on cell and tissue processes:
- CC 401 inhibits the reaction [2-(4-amino-3-methylphenyl)-5-fluorobenzothiazole results in increased positive regulation of reactive oxygen species biosynthetic process], in Breast, Cell Line, Tumor (PMID 25781201)
